UDP-2-N-[(3R)-3-hydroxy-15-methylhexadecanoyl]-3-O-[(3R)-3-hydroxy-13-methyltetradecanoyl]-alpha-D-glucosamine (cpd46200) in ModelSEED biochemistry

formula C47H83N3O20P2, charge -2, mass 1072.128; SMILES CC(C)CCCCCCCCCCC[C@@H](O)CC(=O)N[C@H]1[C@@H](OP(=O)([O-])OP(=O)([O-])OC[C@H]2O[C@@H](n3ccc(=O)[nH]c3=O)[C@H](O)[C@@H]2O)O[C@H](CO)[C@@H](O)[C@@H]1OC(=O)C[C@H](O)CCCCCCCCCC(C)C; InChIKey PORSBSWRLPXJMQ-NJEGMZJXSA-L

MetaCyc CPD-24233

Formed in:
- UDP-3-O-[(3R)-3-hydroxy-13-methyltetradecanoyl]-alpha-D-glucosamine + a (3R)-3-hydroxy-15-methylhexanoyl-[acp] <=> ACP + UDP-2-N-[(3R)-3-hydroxy-15-methylhexadecanoyl]-3-O-[(3R)-3-hydroxy-13-methyltetradecanoyl]-alpha-D-glucosamine (rxn57668)
Consumed in:
- UDP-2-N-[(3R)-3-hydroxy-15-methylhexadecanoyl]-3-O-[(3R)-3-hydroxy-13-methyltetradecanoyl]-alpha-D-glucosamine + lipid X (P. gingivalis) <=> UDP + H+ + lipid A disaccharide (P. gingivalis) (rxn59673)